Organism: Paraburkholderia phytofirmans (strain DSM 17436 / LMG 22146 / PsJN) (Burkholderia phytofirmans)

Sub-pathway: 2-dehydro-3-deoxy-D-gluconate from pectin
Step 4 of 5: 4-deoxy-L-threo-5-hexosulose-uronate ketol-isomerase, gene kduI (Bphyt_2206), UniProt B2T4U5, EC 5.3.1.17
  5-dehydro-4-deoxy-D-glucuronate = 3-deoxy-D-glycero-2,5-hexodiulosonate [RHEA:23896]
  Cofactors: Zn(2+)
  Function: Catalyzes the isomerization of 5-dehydro-4-deoxy-D-glucuronate to 3-deoxy-D-glycero-2,5-hexodiulosonate.
  Evidence for the pathway: by sequence model

Pathway: pectin degradation (glycan metabolism) in Paraburkholderia phytofirmans (strain DSM 17436 / LMG 22146 / PsJN) (Burkholderia phytofirmans).
